AG-041R
Rattus norvegicus, Comparative Toxicogenomics Database, MeSH C109755

Interactions in context:
- AG-041R inhibits the reaction [Lansoprazole results in increased expression of PTGS2 protein] (PMID 12438555)
